One subsystem of iCHOv1_DG44, a genome-scale metabolic model of Cricetulus griseus: 3 reactions and 5 genes.
The model file names no subsystems; reactions are grouped by the subsystem or pathway that their identifiers have in BiGG, VMH, KEGG or MetaCyc, so a group may be only a fragment of its pathway.

1. Beta-glucuronidase, lysosomal
   H2O + Hyaluronan → D-Glucuronate + Hyaluronan degradation product 1  (lysosome)
   Genes: Gusb

2. Beta-N-acetylhexosaminidase, lysosomal
   H2O + Hyaluronan degradation product 1 → N-Acetyl-D-glucosamine + Hyaluronan biosynthesis, precursor 1  (lysosome)
   Genes: (Hexa and (LOC100756663 or LOC100756951 or LOC100766960)) or Hexa or LOC100756663 or LOC100756951 or LOC100766960

3. Beta-glucuronidase, lysosomal
   2 H2O + Hyaluronan biosynthesis, precursor 1 → N-Acetyl-D-glucosamine + D-Glucuronate  (lysosome)
   Genes: Gusb

Subsystem: Hyaluronan metabolism